Organism: Homo sapiens
Source: CORUM
Cell line: HepG2
Purification: anti tag coimmunoprecipitation; molecular sieving
Reference: PMID 20876572

Subunits (2):
- MMAA (metabolism of cobalamin associated A): Methylmalonic aciduria type A protein, mitochondrial
- MMUT (methylmalonyl-CoA mutase): Methylmalonyl-CoA mutase, mitochondrial

Complex: MMAA-MUT complex
MMAA has a GTPase activity that is modulated by MUT. Formation of a stable MMAA-MUT complex is nucleotide-selective for MMAA (GMPPNP over GDP) and adenosylcobalamin-dependent for MUT. (PMID: 20876572)
Functions: methylmalonyl-CoA mutase activity
